# MAP2K3 (mitogen-activated protein kinase kinase 3)

Organism: Homo sapiens
Source: PhosphoSitePlus regulatory sites

Modified sites with a known effect (2):
- S218 phosphorylation: ISGYLVDsVAKTMDA | domain Pkinase | function: enzymatic activity, induced | process: transcription, induced; signaling pathway regulation | PMID 21878628; 8622669; 9162092
- T222 phosphorylation: LVDSVAKtMDAGCKP | domain Pkinase | function: activity, induced; enzymatic activity, induced | process: cell cycle regulation; transcription, induced | PMID 17438131; 8622669; 9162092

Protein type: EC 2.7.12.2; KINASE; Kinase, protein; Protein kinase, STE; Protein kinase, dual-specificity (non-receptor)
UniProt: P46734
